EC 3.2.1.137: mannan exo-1,2-1,6-alpha-mannosidase (BRENDA)
Reaction: Hydrolysis of (1->2)-alpha-D- and (1->6)-alpha-D- linkages in yeast mannan, releasing D-mannose
Class: Hydrolases > Glycosylases > Glycosidases, i.e. enzymes that hydrolyse O- and S-glycosyl compounds
Synonyms: mannosidase, exo-1,2-1,6-alpha
KEGG pathways: Fructose and mannose metabolism

Protein:
- Canavalia ensiformis [Gomathinayagam 2014]
- production of the enzyme strongly induced by yeast extract, 2 different MW forms; Cellulomonas sp. [Takegawa 1989]

Natural substrates and products:
- D-mannan + H2O -> D-mannose (hydrolysis of 1,2-alpha-D-, and 1,6-alpha-D-linkages in yeast mannan, releasing D-mannose); Cellulomonas sp. [Takegawa 1989]

Substrates and products:
- only slight activity towards 4-nitrophenyl-alpha-D-mannoside and no hydrolysis of O-alpha-D-mannopyranosyl-1,2-D-mannitol; Cellulomonas sp. [Takegawa 1989]
- the alpha-1,2/3/6-mannosidase from Jack bean is able to hydrolyze the Man-O-Ser/Thr glycosidic linkage on four individual undenatured intact glycoproteins. Jack bean alpha-1,2/3/6-mannosidase removal of O-linked mannose is not specific for intact glycoproteins produced in Pichia pastoris; Canavalia ensiformis [Gomathinayagam 2014]
- D-mannan -> D-mannose (hydrolysis of 1,2-alpha-D-, and 1,6-alpha-D-linkages in yeast mannan, releasing D-mannose, hydrolysis rate of alpha-1,3-linkage is very low); Cellulomonas sp. [Takegawa 1989]
- glycoprotein A + H2O -> deglycosylated glycoprotein A + alpha-D-mannose; Canavalia ensiformis [Gomathinayagam 2014]
- glycoprotein B + H2O -> deglycosylated glycoprotein B + alpha-D-mannose; Canavalia ensiformis [Gomathinayagam 2014]
- granulocyte colony-stimulating factor protein + H2O -> deglycosylated granulocyte colony-stimulating factor protein + alpha-D-mannose (recombinant human rhGCSF expressed in a GFI2.0 glycoengineered Pichia pastoris strain and possessing O-linked glycosylation composed of a single O-linked mannose residue); Canavalia ensiformis [Gomathinayagam 2014]
- granulocyte/macrophage colony-stimulating factor + H2O -> deglycosylated granulocyte/macrophage colony-stimulating factor + alpha-D-mannose (i.e. GM-CSF, sargramostim, recombinantly expressed in Pichia pastoris); Canavalia ensiformis [Gomathinayagam 2014]

Inhibitors (-):
- 4-chloromercuribenzoate (97% inhibition at 1 mM); Cellulomonas sp. [Takegawa 1989]
- Cu2+ (88% inhibition at 1 mM); Cellulomonas sp. [Takegawa 1989]
- EDTA (complete inhibition at 1 mM); Cellulomonas sp. [Takegawa 1989]
- Hg2+ (98% inhibition at 1 mM); Cellulomonas sp. [Takegawa 1989]
- Zn2+ (68% inhibition at 1 mM); Cellulomonas sp. [Takegawa 1989]

KM:
- 2.5 mM for D-mannan (pH 7, 37°C, hydrolysis of alpha-1,2-linkage in yeast mannan); Cellulomonas sp. [Takegawa 1989]
- 200 mM for D-mannan (pH 7, 37°C, hydrolysis of alpha-1,3-linkage in yeast mannan); Cellulomonas sp. [Takegawa 1989]
- 3.2 mM for D-mannan (pH 7, 37°C, hydrolysis of alpha-1,6-linkage in yeast mannan); Cellulomonas sp. [Takegawa 1989]

Specific activity:
- 12.8 µmol/min/mg; Cellulomonas sp. [Takegawa 1989]

Source tissue:
- commercial preparation; Canavalia ensiformis [Gomathinayagam 2014]

Molecular weight:
- 450000 Da (gel filtration); Cellulomonas sp. [Takegawa 1989]

pH optimum:
- 6.5-8; Cellulomonas sp. [Takegawa 1989]

pH range:
- 5-9 (pH 5: about 20% of activity maximum, pH 9: about 15% of activity maximum); Cellulomonas sp. [Takegawa 1989]

Temperature optimum:
- 37 °C (assay at); Cellulomonas sp. [Takegawa 1989]
- 50 °C; Cellulomonas sp. [Takegawa 1989]

pI:
- 3.2 (pH range 3.5-10 in a 0-60% sucrose gradient); Cellulomonas sp. [Takegawa 1989]

pH stability:
- 5-9.5 (4°C, 48 h, stable); Cellulomonas sp. [Takegawa 1989]

Thermal stability:
- 40 °C (10 min, stable); Cellulomonas sp. [Takegawa 1989]
- 50 °C (10 min, 50% loss of activity); Cellulomonas sp. [Takegawa 1989]

Storage:
- -20°C; Cellulomonas sp. [Takegawa 1989]

Purification:
- high molecular weight form; Cellulomonas sp. [Takegawa 1989]

Names used:
- alpha-1,2/3/6-mannosidase; Canavalia ensiformis [Gomathinayagam 2014]
- JBM; Canavalia ensiformis [Gomathinayagam 2014]

References:
[Takegawa 1989] Takegawa, K.; Miki, S.; Jikibara, T.; Iwahara, S. Purification and characterization of exo-alpha-D-mannosidase from a Cellulomonas sp. (1989), Biochim. Biophys. Acta, 991, 431-437.
[Gomathinayagam 2014] Gomathinayagam, S.; Hamilton, S. In vitro enzymatic treatment to remove O-linked mannose from intact glycoproteins (2014), Appl. Microbiol. Biotechnol., 98, 2545-2554 .